Koduru2022 - Lactobacillus casei BL23 (BioModels MODEL2210190002): Fatty acid biosynthesis
Organism: Lacticaseibacillus casei BL23
85 reactions and 17 genes.

- ATP [cytoplasm] + CoA [cytoplasm] + octanoate (n-C8:0) [extracellular] => AMP [cytoplasm] + Octanoyl-CoA (n-C8:0CoA) [cytoplasm] + Diphosphate [cytoplasm]. fatty-acid-CoA ligase (octanoate transport via vectoral Co-A coupling) (EC 6.2.1.3), encoded by COBRAProtein539.
- acyl carrier protein + Octanoyl-CoA (n-C8:0CoA) => CoA + Octanoyl-[acyl-carrier protein] in the cytoplasm. Pseudo rxn for FA acyl transfer, no gene assigned.
- H+ + Malonyl acyl carrier protein + Octanoyl-[acyl-carrier protein] => 3 Oxodecanoyl acyl carrier protein + acyl carrier protein + CO2 in the cytoplasm. Octanoyl acyl carrier proteinmalonyl acyl carrier protein C acyltransferase decarboxylating (EC 2.3.1.41), encoded by COBRAProtein34.
- 3 Oxodecanoyl acyl carrier protein + H+ + NADPH => 3R 3 Hydroxydecanoyl acyl carrier protein + NADP+ in the cytoplasm. 3R 3 Hydroxydecanoyl acyl carrier proteinNADP oxidoreductase (EC 1.1.1.100), encoded by COBRAProtein32 or COBRAProtein33 or COBRAProtein31.
- 3R 3 Hydroxydecanoyl acyl carrier protein => H2O + trans-Dec-2-enoyl[acyl carrier protein] in the cytoplasm. 3R 3 Hydroxybutanoyl acyl carrier protein hydro lyase (EC 4.2.1.60), encoded by COBRAProtein28 or COBRAProtein29.
- H+ + NADH + trans-Dec-2-enoyl[acyl carrier protein] => Decanoyl acyl carrier protein + NAD+ in the cytoplasm. Decanoyl acyl carrier proteinmalonyl CoA C acyltransferase (EC 1.3.1.9), encoded by COBRAProtein192.
- Decanoyl acyl carrier protein + H+ + Malonyl acyl carrier protein => 3 Oxododecanoyl acyl carrier protein + acyl carrier protein + CO2 in the cytoplasm. Decanoyl acyl carrier proteinmalonyl acyl carrier protein C acyltransferase (EC 2.3.1.41), encoded by COBRAProtein34.
- 3 Oxododecanoyl acyl carrier protein + H+ + NADPH => R 3 Hydroxydodecanoyl acyl carrier protein + NADP+ in the cytoplasm. 3R 3 Hydroxydodecanoyl acyl carrier proteinNADP oxidoreductase (EC 1.1.1.100), encoded by COBRAProtein32 or COBRAProtein33 or COBRAProtein31.
- R 3 Hydroxydodecanoyl acyl carrier protein => H2O + trans-Dodec-2-enoyl[acyl carrier protein] in the cytoplasm. 3R 3 Hydroxybutanoyl acyl carrier protein hydro lyase (EC 4.2.1.61), encoded by COBRAProtein28 or COBRAProtein29.
- H+ + NADH + trans-Dodec-2-enoyl[acyl carrier protein] => Dodecanoyl acyl carrier protein + NAD+ in the cytoplasm. Dodecanoyl acyl carrier protein malonyl CoA C acyltransferase (EC 1.3.1.9), encoded by COBRAProtein192.
- Dodecanoyl acyl carrier protein + H+ + Malonyl acyl carrier protein => 3 Oxotetradecanoyl acyl carrier protein + acyl carrier protein + CO2 in the cytoplasm. Dodecanoyl acyl carrier proteinmalonyl acyl carrier protein C acyltransferase (EC 2.3.1.41), encoded by COBRAProtein34.
- 3 Oxotetradecanoyl acyl carrier protein + H+ + NADPH => 3R 3 Hydroxytetradecanoyl acyl carrier protein + NADP+ in the cytoplasm. 3R 3 Hydroxytetradecanoyl acyl carrier proteinNADP oxidoreductase (EC 1.1.1.100), encoded by COBRAProtein32 or COBRAProtein33 or COBRAProtein31.
- 3R 3 Hydroxytetradecanoyl acyl carrier protein => H2O + trans-Tetradec-2-enoyl[acyl carrier protein] in the cytoplasm. 3R 3 Hydroxypalmitoyl acyl carrier protein hydro lyase (EC 4.2.1.61), encoded by COBRAProtein28 or COBRAProtein29.
- H+ + NADH + trans-Tetradec-2-enoyl[acyl carrier protein] => Tetradecanoyl[acyl-carrier protein] + NAD+ in the cytoplasm. Tetradecanoyl acyl carrier proteinmalonyl CoA C acyltransferase (EC 1.3.1.9), encoded by COBRAProtein192.
- H+ + Malonyl acyl carrier protein + Tetradecanoyl[acyl-carrier protein] => 3 Oxohexadecanoyl acp + acyl carrier protein + CO2 in the cytoplasm. Tetradecanoyl acyl carrier proteinmalonyl acyl carrier protein C acyltransferase (EC 2.3.1.41), encoded by COBRAProtein34.
- 3 Oxohexadecanoyl acp + H+ + NADPH => 3R 3 Hydroxypalmitoyl acyl carrier protein + NADP+ in the cytoplasm. 3R 3 Hydroxypalmitoyl acyl carrier proteinNADP oxidoreductase (EC 1.1.1.100), encoded by COBRAProtein32 or COBRAProtein33 or COBRAProtein31.
- 3R 3 Hydroxypalmitoyl acyl carrier protein => H2O + trans-Hexadec-2-enoyl[acyl carrier protein] in the cytoplasm. 3R 3 Hydroxypalmitoyl acyl carrier protein hydro lyase (EC 4.2.1.61), encoded by COBRAProtein28 or COBRAProtein29.
- H+ + NADH + trans-Hexadec-2-enoyl[acyl carrier protein] => NAD+ + Hexadecanoyl acyl carrier protein in the cytoplasm. Hexadecanoyl acyl carrier proteinmalonyl CoA C acyltransferase (EC 1.3.1.9), encoded by COBRAProtein192.
- H+ + Malonyl acyl carrier protein + Hexadecanoyl acyl carrier protein => 3 Oxooctadecanoyl acp + acyl carrier protein + CO2 in the cytoplasm. Hexadecanoyl acyl carrier proteinmalonyl acyl carrier protein C acyltransferase (EC 2.3.1.41), encoded by COBRAProtein34.
- 3 Oxooctadecanoyl acp + H+ + NADPH => 3R 3 Hydroxyoctadecanoyl acyl carrier protein + NADP+ in the cytoplasm. 3R 3 Hydroxyoctadecanoyl acyl carrier proteinNADP oxidoreductase (EC 1.1.1.100), encoded by COBRAProtein32 or COBRAProtein33 or COBRAProtein31.
- 3R 3 Hydroxyoctadecanoyl acyl carrier protein => H2O + trans-Octadec-2-enoyl[acyl carrier protein] in the cytoplasm. 3R 3 Hydroxyoctadecanoyl acyl carrier protein hydro lyase (EC 4.2.1.61), encoded by COBRAProtein28 or COBRAProtein29.
- H+ + NADH + trans-Octadec-2-enoyl[acyl carrier protein] => NAD+ + Octadecanoyl-[acyl-carrier protein] in the cytoplasm. Octadecanoyl acyl carrier proteinmalonyl CoA C acyltransferase (EC 1.3.1.9), encoded by COBRAProtein192.
- trans-Octadec-2-enoyl[acyl carrier protein] <=> cis Octadec 2 enoyl acyl carrier protein in the cytoplasm. Fatty acid enoyl isomerase (FabM reaction 181), no gene assigned.
- acyl carrier protein + Acetyl-CoA <=> Acetyl_ACP + CoA in the cytoplasm. Acetyl CoA ACP transacylase (EC 2.3.1.38), encoded by COBRAProtein56.
- Acetyl_ACP + H+ + Malonyl acyl carrier protein => acyl carrier protein + Acetoacetyl acyl carrier protein + CO2 in the cytoplasm. Acyl-[acyl-carrier-protein]:malonyl-[acyl-carrier-protein] C-acyltransferase (decarboxylating) (EC 2.3.1.41), encoded by COBRAProtein56.
- acyl carrier protein + Malonyl-CoA => CoA + Malonyl acyl carrier protein in the cytoplasm. Malonyl CoAacyl carrier protein S malonyltransferase (EC 2.3.1.39), encoded by COBRAProtein363.
- Butyryl acyl carrier protein + H+ + Malonyl acyl carrier protein => 3 Oxohexanoyl acyl carrier protein + acyl carrier protein + CO2 in the cytoplasm. Butyryl acyl carrier proteinmalonyl acyl carrier proteinC acyltransferase decarboxylating (EC 2.3.1.41), encoded by COBRAProtein34.
- 3 Oxohexanoyl acyl carrier protein + H+ + NADPH => R 3 Hydroxyhexanoyl acp + NADP+ in the cytoplasm. 3R 3 Hydroxyhexanoyl acyl carrier proteinNADP oxidoreductase (EC 1.1.1.100), encoded by COBRAProtein32 or COBRAProtein33 or COBRAProtein31.
- R 3 Hydroxyhexanoyl acp => H2O + trans Hex 2 enoyl acp in the cytoplasm. 3R 3 Hydroxybutanoyl acyl carrier protein hydro lyase (EC 4.2.1.58), encoded by COBRAProtein28 or COBRAProtein29.
- H+ + NADH + trans Hex 2 enoyl acp => Hexanoyl acyl carrier protein + NAD+ in the cytoplasm. Hexanoyl acyl carrier proteinmalonyl CoA C acyltransferase (EC 1.3.1.9), encoded by COBRAProtein192.
- H+ + Hexanoyl acyl carrier protein + Malonyl acyl carrier protein => 3 Oxooctanoyl acyl carrier protein + acyl carrier protein + CO2 in the cytoplasm. Hexanoyl acyl carrier proteinmalonyl acyl carrier protein C acyltransferase (EC 2.3.1.41), encoded by COBRAProtein34.
- 3 Oxooctanoyl acyl carrier protein + H+ + NADPH => R 3 Hydroxyoctanoyl acyl carrier protein + NADP+ in the cytoplasm. 3R 3 Hydroxyoctanoyl acyl carrier proteinNADP oxidoreductase (EC 1.1.1.100), encoded by COBRAProtein32 or COBRAProtein33 or COBRAProtein31.
- R 3 Hydroxyoctanoyl acyl carrier protein => H2O + trans-Oct-2-enoyl[acyl carrier protein] in the cytoplasm. 3R 3 Hydroxybutanoyl acyl carrier protein hydro lyase (EC 4.2.1.58), encoded by COBRAProtein28 or COBRAProtein29.
- H+ + NADH + trans-Oct-2-enoyl[acyl carrier protein] => NAD+ + Octanoyl-[acyl-carrier protein] in the cytoplasm. Octanoyl acyl carrier proteinmalonyl CoA C acyltransferase (EC 1.3.1.9), encoded by COBRAProtein192.
- H2O + Octanoyl-[acyl-carrier protein] => acyl carrier protein + H+ + octanoate (n-C8:0) in the cytoplasm. fatty-acyl-ACP hydrolase (EC 3.1.2.14), encoded by COBRAProtein197.
- acyl carrier protein + dcacoa => CoA + Decanoyl acyl carrier protein in the cytoplasm. Pseudo rxn for FA acyl transfer, no gene assigned.
- Decanoyl acyl carrier protein + H2O => acyl carrier protein + Decanoate (n-C10:0) + H+ in the cytoplasm. fatty-acyl-ACP hydrolase (EC 3.1.2.14), encoded by COBRAProtein197.
- acyl carrier protein + ddcacoa => CoA + Dodecanoyl acyl carrier protein in the cytoplasm. Pseudo rxn for FA acyl transfer, no gene assigned.
- Dodecanoyl acyl carrier protein + H2O => acyl carrier protein + Dodecanoate (n-C12:0) + H+ in the cytoplasm. fatty-acyl-ACP hydrolase (EC 3.1.2.14), encoded by COBRAProtein197.
- acyl carrier protein + myrscoa => CoA + Tetradecanoyl[acyl-carrier protein] in the cytoplasm. Pseudo rxn for FA acyl transfer, no gene assigned.
- H2O + Tetradecanoyl[acyl-carrier protein] => acyl carrier protein + H+ + tetradecanoate (n-C14:0) in the cytoplasm. fatty-acyl-ACP hydrolase (EC 3.1.2.14), encoded by COBRAProtein197.
- acyl carrier protein + palmcoa => CoA + Hexadecanoyl acyl carrier protein in the cytoplasm. Pseudo rxn for FA acyl transfer, no gene assigned.
- H2O + Hexadecanoyl acyl carrier protein => acyl carrier protein + H+ + Hexadecanoate (n-C16:0) in the cytoplasm. fatty-acyl-ACP hydrolase (EC 3.1.2.14), encoded by COBRAProtein197.
- acyl carrier protein + hdcoa => CoA + Hexadecanoyl acyl carrier protein in the cytoplasm. Pseudo rxn for FA acyl transfer, no gene assigned.
- H+ + Hexadecanoyl acyl carrier protein + Malonyl acyl carrier protein => 3ococtd9eACP + acyl carrier protein + CO2 in the cytoplasm. 3-oxoacyl-[acyl-carrier-protein] synthase (n-C18:1) (EC 2.3.1.41), encoded by COBRAProtein56.
- 3ococtd9eACP + H+ + NADPH => 3hcoctd9eACP + NADP+ in the cytoplasm. 3-oxoacyl-[acyl-carrier-protein] reductase (n-C18:1) (EC 1.1.1.100), encoded by COBRAProtein33 or COBRAProtein32.
- 3hcoctd9eACP => H2O + t3c9octdeACP in the cytoplasm. 3-hydroxyacyl-[acyl-carrier-protein] dehydratase (n-C18:1) (EC 4.2.1.61), encoded by COBRAProtein28.
- H+ + NADH + t3c9octdeACP => NAD+ + Cis-octadec-9-enoyl-[acyl-carrier protein] (n-C18 1) in the cytoplasm. enoyl-[acyl-carrier protein] reductase II (EC 1.3.1.9), encoded by COBRAProtein192.
- acyl carrier protein + ocdcacoa => CoA + Octadecanoyl-[acyl-carrier protein] in the cytoplasm. Pseudo rxn for FA acyl transfer, no gene assigned.
- acyl carrier protein + octe(9)coa => cis Octadec 2 enoyl acyl carrier protein + CoA in the cytoplasm. Pseudo rxn for FA acyl transfer, no gene assigned.
- H+ + Hexadecanoyl acyl carrier protein + Malonyl acyl carrier protein => 3-oxo-cis-vacc-11-enoyl-[acyl-carrier protein] + acyl carrier protein + CO2 in the cytoplasm. 3-oxoacyl-[acyl-carrier-protein] synthase (n-C18:1) (EC 2.3.1.41), encoded by COBRAProtein56.
- 3-oxo-cis-vacc-11-enoyl-[acyl-carrier protein] + H+ + NADPH => (R)-3-hydroxy-cis-vacc-11-enoyl-[acyl-carrier protein] + NADP+ in the cytoplasm. 3-oxoacyl-[acyl-carrier-protein] reductase (n-C18:1) (EC 1.1.1.100), encoded by COBRAProtein33 or COBRAProtein32.
- (R)-3-hydroxy-cis-vacc-11-enoyl-[acyl-carrier protein] => H2O + Trans-3-cis-11-vacceoyl-[acyl-carrier protein] in the cytoplasm. 3-hydroxyacyl-[acyl-carrier-protein] dehydratase (n-C18:1) (EC 4.2.1.59), encoded by COBRAProtein28.
- H+ + NADH + Trans-3-cis-11-vacceoyl-[acyl-carrier protein] => cvaceACP + NAD+ in the cytoplasm. enoyl-[acyl-carrier protein] reductase II (EC 1.3.1.9), encoded by COBRAProtein192.
- H2O + Hexadecanoyl acyl carrier protein => acyl carrier protein + H+ + Hexadecenoate (n-C16:1) in the cytoplasm. fatty-acyl-ACP hydrolase (EC 3.1.2.14), encoded by COBRAProtein197.
- Acetyl-CoA + H+ + Malonyl acyl carrier protein => Acetoacetyl acyl carrier protein + CO2 + CoA in the cytoplasm. beta-ketoacyl-ACP synthase III (EC 2.3.1.41), encoded by COBRAProtein56.
- Acetoacetyl acyl carrier protein + H+ + NADPH => 3R 3 Hydroxybutanoyl acyl carrier protein + NADP+ in the cytoplasm. 3R 3 Hydroxybutanoyl acyl carrier proteinNADP oxidoreductase (EC 1.1.1.100), encoded by COBRAProtein32 or COBRAProtein33 or COBRAProtein31.
- 3R 3 Hydroxybutanoyl acyl carrier protein => But 2 enoyl acyl carrier protein + H2O in the cytoplasm. 3R 3 Hydroxybutanoyl acyl carrier protein hydro lyase (EC 4.2.1.58), encoded by COBRAProtein28 or COBRAProtein29.
- But 2 enoyl acyl carrier protein + H+ + NADH => Butyryl acyl carrier protein + NAD+ in the cytoplasm. Butyryl acyl carrier proteinmalonyl CoA C acyltransferase (EC 1.3.1.9), encoded by COBRAProtein192.
- dec3eACP + H+ + Malonyl acyl carrier protein => 3oddec5eACP + acyl carrier protein + CO2 in the cytoplasm. 3-oxoacyl-[acyl-carrier-protein] synthase (n-C12:1) (EC 2.3.1.41), encoded by COBRAProtein56.
- 3oddec5eACP + H+ + NADPH => 3hddec5eACP + NADP+ in the cytoplasm. 3-oxoacyl-[acyl-carrier-protein] reductase (n-C12:1) (EC 1.1.1.100), encoded by COBRAProtein33 or COBRAProtein32.
- 3hddec5eACP => H2O + t3ddec5eACP in the cytoplasm. 3-hydroxyacyl-[acyl-carrier-protein] dehydratase (n-C12:1) (EC 4.2.1.61), encoded by COBRAProtein28.
- H+ + NADH + t3ddec5eACP => Cis-dodec-5-enoyl-[acyl-carrier protein] (n-C12:1) + NAD+ in the cytoplasm. enoyl-[acyl-carrier protein] reductase II (EC 1.3.1.9), encoded by COBRAProtein192.
- Cis-dodec-5-enoyl-[acyl-carrier protein] (n-C12:1) + H+ + Malonyl acyl carrier protein => 3-oxo-cis-myristol-7-eoyl-[acyl-carrier protein] + acyl carrier protein + CO2 in the cytoplasm. 3-oxoacyl-[acyl-carrier-protein] synthase (n-C14:1) (EC 2.3.1.41), encoded by COBRAProtein56.
- 3-oxo-cis-myristol-7-eoyl-[acyl-carrier protein] + H+ + NADPH => (R)-3-hydroxy-cis-myristol-7-eoyl-[acyl-carrier protein] + NADP+ in the cytoplasm. 3-oxoacyl-[acyl-carrier-protein] reductase (n-C14:1) (EC 1.1.1.100), encoded by COBRAProtein33 or COBRAProtein32.
- (R)-3-hydroxy-cis-myristol-7-eoyl-[acyl-carrier protein] => H2O + Trans-3-cis-7-myristoleoyl-[acyl-carrier protein] in the cytoplasm. 3-hydroxyacyl-[acyl-carrier-protein] dehydratase (n-C14:1) (EC 4.2.1.61), encoded by COBRAProtein28.
- H+ + NADH + Trans-3-cis-7-myristoleoyl-[acyl-carrier protein] => NAD+ + Cis-tetradec-7-enoyl-[acyl-carrier protein] (n-C14:1) in the cytoplasm. enoyl-[acyl-carrier protein] reductase II (EC 1.3.1.9), encoded by COBRAProtein192.
- H+ + Malonyl acyl carrier protein + Cis-tetradec-7-enoyl-[acyl-carrier protein] (n-C14:1) => 3-oxo-cis-palm-9-eoyl-[acyl-carrier protein] + acyl carrier protein + CO2 in the cytoplasm. 3-oxoacyl-[acyl-carrier-protein] synthase (n-C16:1) (EC 2.3.1.41), encoded by COBRAProtein56.
- 3-oxo-cis-palm-9-eoyl-[acyl-carrier protein] + H+ + NADPH => (R)-3-hydroxy-cis-palm-9-eoyl-[acyl-carrier protein] + NADP+ in the cytoplasm. 3-oxoacyl-[acyl-carrier-protein] reductase (n-C16:1) (EC 1.1.1.100), encoded by COBRAProtein33 or COBRAProtein32.
- (R)-3-hydroxy-cis-palm-9-eoyl-[acyl-carrier protein] => H2O + Trans-3-cis-9-palmitoleoyl-[acyl-carrier protein] in the cytoplasm. 3-hydroxyacyl-[acyl-carrier-protein] dehydratase (n-C16:1) (EC 4.2.1.61), encoded by COBRAProtein28.
- H+ + NADH + Trans-3-cis-9-palmitoleoyl-[acyl-carrier protein] => Hexadecanoyl acyl carrier protein + NAD+ in the cytoplasm. enoyl-[acyl-carrier protein] reductase II (EC 1.3.1.9), encoded by COBRAProtein192.
- H2O + Cis-tetradec-7-enoyl-[acyl-carrier protein] (n-C14:1) => acyl carrier protein + H+ + tetradecenoate (n-C14:1) in the cytoplasm. fatty-acyl-ACP hydrolase (EC 3.1.2.14), encoded by COBRAProtein197.
- trans-Hexadec-2-enoyl[acyl carrier protein] <=> cis Hexadec 2 enoyl acyl carrier protein in the cytoplasm. Fatty acid enoyl isomerase (FabM reaction), no gene assigned.
- ATP [cytoplasm] + CoA [cytoplasm] + Decanoate (n-C10:0) [extracellular] => AMP [cytoplasm] + dcacoa [cytoplasm] + Diphosphate [cytoplasm]. fatty-acid--CoA ligase (decanoate) (EC 6.2.1.3), encoded by COBRAProtein539.
- ATP [cytoplasm] + CoA [cytoplasm] + Dodecanoate (n-C12:0) [extracellular] => AMP [cytoplasm] + ddcacoa [cytoplasm] + Diphosphate [cytoplasm]. fatty-acid--CoA ligase (dodecanoate) (EC 6.2.1.3), encoded by COBRAProtein539.
- ATP [cytoplasm] + CoA [cytoplasm] + ttdca [extracellular] => AMP [cytoplasm] + myrscoa [cytoplasm] + Diphosphate [cytoplasm]. fatty-acid--CoA ligase (tetradecanoate) (EC 6.2.1.3), encoded by COBRAProtein539.
- ATP [cytoplasm] + CoA [cytoplasm] + Hexadecanoate (n-C16:0) [extracellular] => AMP [cytoplasm] + palmcoa [cytoplasm] + Diphosphate [cytoplasm]. fatty-acid--CoA ligase (hexadecanoate) (EC 6.2.1.3), encoded by COBRAProtein539.
- ATP [cytoplasm] + CoA [cytoplasm] + Hexadecenoate (n-C16:1) [extracellular] => AMP [cytoplasm] + hdcoa [cytoplasm] + Diphosphate [cytoplasm]. fatty-acid--CoA ligase (hexadecenoate) (EC 6.2.1.3), encoded by COBRAProtein539.
- ATP [cytoplasm] + CoA [cytoplasm] + Octadecanoate (n-C18:0) [extracellular] => AMP [cytoplasm] + ocdcacoa [cytoplasm] + Diphosphate [cytoplasm]. fatty-acid--CoA ligase (octadecanoate) (EC 6.2.1.3), encoded by COBRAProtein539.
- ATP [cytoplasm] + CoA [cytoplasm] + Octadecenoate (n-C18:1) [extracellular] => AMP [cytoplasm] + octe(9)coa [cytoplasm] + Diphosphate [cytoplasm]. fatty-acid--CoA ligase (octadecenoate) (EC 6.2.1.3), encoded by COBRAProtein539.
- Acetyl-CoA + 17 H+ + 6 Malonyl-CoA + 12 NADPH => 6 CO2 + 7 CoA + 5 H2O + 12 NADP+ + tetradecanoate (n-C14:0) in the cytoplasm. b-ketoacyl synthetase (n-C14:0) (EC 2.3.1.41), encoded by COBRAProtein56.
- Acetyl-CoA + 19 H+ + 7 Malonyl-CoA + 13 NADPH => 7 CO2 + 8 CoA + 6 H2O + Hexadecenoate (n-C16:1) + 13 NADP+ in the cytoplasm. b-ketoacyl synthetase (n-C16:1) (EC 2.3.1.41), encoded by COBRAProtein56.
- Acetyl-CoA + 20 H+ + 7 Malonyl-CoA + 14 NADPH => 7 CO2 + 8 CoA + 6 H2O + Hexadecanoate (n-C16:0) + 14 NADP+ in the cytoplasm. b-ketoacyl synthetase (palmitate, n-C16:0) (EC 2.3.1.41), encoded by COBRAProtein56.
- Acetyl-CoA + Carboxybiotin-carboxyl-carrier protein => Holo-carboxylase + Malonyl-CoA in the cytoplasm. Acetyl CoA carbon dioxide ligase ADP forming (EC 6.4.1.2), encoded by COBRAProtein593 and COBRAProtein594 and COBRAProtein595.
- ATP + Holo-carboxylase + Bicarbonate => ADP + Carboxybiotin-carboxyl-carrier protein + H+ + Phosphate in the cytoplasm. biotin carboxyl carrier protein carbon dioxide ligase ADP forming (EC 6.3.4.14), encoded by (COBRAProtein120 or COBRAProtein601) and COBRAProtein600.